Reaction: indigo + 2 H2O = 2 indole + 2 O2
Mass and charge balanced.
Compounds:
- indigo (MNXM18650; metacycM:CPD-10525), C16H10N2O2, charge 0, SMILES O=C1C2=C(C=CC=C2)N/C1=C1/NC2=C(C=CC=C2)C1=O
- H2O (WATER; mnx:WATER), H2O, charge 0, SMILES [H]O[H]
- indole (MNXM735090; chebi:16881), C8H7N, charge 0, SMILES C1=CC2=C(C=C1)NC=C2
- O2 (MNXM735438; chebi:15379), O2, charge 0, SMILES O=O

The same reaction in each source database:
- SABIO-RK: 2 O2 + 2 Indole = 2 H2O + Indigo Blue

Names: unspecific monooxygenase
EC numbers: 1.14.14.1 (unspecific monooxygenase)
Source identifiers: SABIO-RK 10085
MetaNetX MNXR141390
